Type: complex
Organism: Homo sapiens

Curated causal relations that act on it:
- GATB (Glutamyl-tRNA(Gln) amidotransferase subunit B, mitochondrial) is a component of [this complex].
  Evidence (PMID 19805282; Homo sapiens): In addition, we have identified a human homolog of the Glu-tRNA(Gln) amidotransferase, the hGatCAB heterotrimer.
- GATC (Glutamyl-tRNA(Gln) amidotransferase subunit C, mitochondrial) is a component of [this complex].
  Evidence (PMID 19805282; Homo sapiens): In addition, we have identified a human homolog of the Glu-tRNA(Gln) amidotransferase, the hGatCAB heterotrimer.
- QRSL1 (Glutamyl-tRNA(Gln) amidotransferase subunit A, mitochondrial) is a component of [this complex].
  Evidence (PMID 19805282; Homo sapiens): In addition, we have identified a human homolog of the Glu-tRNA(Gln) amidotransferase, the hGatCAB heterotrimer.

Regulated entity: Mitochondrial glutamyl-tRNA(Gln) amidotransferase complex
Identifier: SIGNOR-C648
Members: GATC, GATB, QRSL1